Organism: Homo sapiens
Source: CollecTRI
Content: signed transcription factor to target gene interactions collected from curated and text-mined resources

Targets with no sign in the literature, counted as activated by default (4):
- CD34 (CD34 molecule): ExTRI; PMID 22880094
- RHO (rhodopsin): GEREDB; PMID 15558464
- XRN1 (5'-3' exoribonuclease 1): ExTRI; PMID 18057023
- TRAF1 (TNF receptor associated factor 1): ExTRI; PMID 22880094

Transcription factor: DMBX1 (diencephalon/mesencephalon homeobox 1)
